ytlI regulon
Bacillus subtilis subsp. subtilis str. 168, Abasy Atlas

Regulator gene: BSU29400, transcriptional regulator of operon snaA-ytnM degrading cysteine-containing compounds (AscR-N-acetylcysteine)

Activated targets (12):
- tcyJ (BSU29380), L-cystine-binding protein TcyJ: weak evidence
- tcyK (BSU29370), L-cystine-binding protein TcyK: weak evidence
- tcyL (BSU29360), L-cystine transport system permease protein TcyL: weak evidence
- tcyM (BSU29350), L-cystine transport system permease protein TcyM: weak evidence
- tcyN (BSU29340), L-cystine import ATP-binding protein TcyN: weak evidence
- moxC (BSU29310), monooxygenase (S-alkyl substrates): weak evidence
- ribR (BSU29300), FMN-riboswitch-binding activator of rib genes: weak evidence
- ytnM (BSU29280), hypothetical protein: weak evidence
- ytnL (BSU29290), hydrolase YtnL: weak evidence
- ytnI (BSU29320), glutaredoxin YtnI: weak evidence
- ytmO (BSU29330), hypothetical protein: weak evidence
- ytmI (BSU29390), N-acetyltransferase YtmI: weak evidence
